Reduced electron-transferring flavoprotein (cpd12576) in ModelSEED biochemistry

Synonyms: Reduced electron-transfer flavoprotein; reduced [electron-transfer flavoprotein]

KEGG C04570

Formed in:
- H2O + (CH3)2NH + Electron-transferring flavoprotein <=> Formaldehyde + Methanamine + Reduced electron-transferring flavoprotein (rxn06020, EC 1.5.8.1)
- H2O + (CH3)3N + Electron-transferring flavoprotein <=> Formaldehyde + (CH3)2NH + Reduced electron-transferring flavoprotein (rxn06177, EC 1.5.8.2)
- Propionyl-CoA + Electron-transferring flavoprotein <=> Acrylyl-CoA + Reduced electron-transferring flavoprotein (rxn06691, EC 1.3.99.3)
- Benzylsuccinyl-CoA + 2 Electron-transferring flavoprotein <=> E-Phenylitaconyl-CoA + 2 Reduced electron-transferring flavoprotein (rxn06940, EC 1.3.8.3, 1.3.99.21)
- Reduced electron-transferring flavoprotein [inside] <=> Reduced electron-transferring flavoprotein [outside] (rxn31969)
- NAD + Propionyl-CoA + Oxidized-Flavoproteins <=> NADH + H+ + Acrylyl-CoA + Reduced electron-transferring flavoprotein (rxn32992, EC 1.3.99.3)
- H2O + (CH3)2NH + Oxidized-Flavoproteins <=> Formaldehyde + 2 H+ + Methanamine + Reduced electron-transferring flavoprotein (rxn33159, EC 1.5.8.1)
- H2O + (CH3)3N + Oxidized-Flavoproteins <=> Formaldehyde + 2 H+ + (CH3)2NH + Reduced electron-transferring flavoprotein (rxn33163, EC 1.5.8.2)
- Acyl-CoA + Electron-transferring flavoprotein <=> Dehydroacyl-CoA + Reduced electron-transferring flavoprotein (rxn39265, EC 1.3.8.8)
- H2O + Sarcosine + Electron-transferring flavoprotein <=> Glycine + Formaldehyde + Reduced electron-transferring flavoprotein (rxn39270)
- Electron-transferring flavoprotein + Short-chain acyl-CoA <=> Dehydroacyl-CoA + Reduced electron-transferring flavoprotein (rxn39284)
- H2O + Dimethylglycine + Electron-transferring flavoprotein <=> Formaldehyde + Sarcosine + Reduced electron-transferring flavoprotein (rxn39304)
- Glutaryl-CoA + Electron-transferring flavoprotein <=> CO2 + Crotonyl-CoA + Reduced electron-transferring flavoprotein (rxn39343)
- 2-Methylbutyryl-CoA + Electron-transferring flavoprotein <=> H+ + Tiglyl-CoA + Reduced electron-transferring flavoprotein (rxn39380, EC 1.3.8.5)
- Isovaleryl-CoA + Electron-transferring flavoprotein <=> Dimethylacryloyl-CoA + Reduced electron-transferring flavoprotein (rxn39441)
- Cyclohex-1-ene-1-carboxyl-CoA + Electron-transferring flavoprotein <=> Cyclohexa-1,5-dienecarbonyl-CoA + Reduced electron-transferring flavoprotein (rxn39933, EC 1.3.8.10)
- Glutaryl-CoA + Electron-transferring flavoprotein <=> Glutaconyl-1-CoA + Reduced electron-transferring flavoprotein (rxn39990)
- Cyclohexane-1-carboxyl-CoA + Electron-transferring flavoprotein <=> Cyclohex-1-ene-1-carboxyl-CoA + Reduced electron-transferring flavoprotein (rxn40353, EC 1.3.8.11)
- H2O + H+ + (CH3)2NH + oxidized [electron-transfer flavoprotein] <=> Formaldehyde + Methanamine + Reduced electron-transferring flavoprotein (rxn48604)
- H2O + H+ + (CH3)3N + oxidized [electron-transfer flavoprotein] <=> Formaldehyde + (CH3)2NH + Reduced electron-transferring flavoprotein (rxn48716)
- H+ + Isovaleryl-CoA + oxidized [electron-transfer flavoprotein] <=> Dimethylacryloyl-CoA + Reduced electron-transferring flavoprotein (rxn48742)
- H+ + Cyclohex-1-ene-1-carboxyl-CoA + oxidized [electron-transfer flavoprotein] <=> Cyclohexa-1,5-dienecarbonyl-CoA + Reduced electron-transferring flavoprotein (rxn48800)
- 2 H+ + Glutaryl-CoA + oxidized [electron-transfer flavoprotein] <=> CO2 + Crotonyl-CoA + Reduced electron-transferring flavoprotein (rxn48831)
- H+ + Short-chain acyl-CoA + oxidized [electron-transfer flavoprotein] <=> Dehydroacyl-CoA + Reduced electron-transferring flavoprotein (rxn48912)
- H+ + Sarcosine + oxidized [electron-transfer flavoprotein] + (6S)-5,6,7,8-tetrahydrofolyl-(gamma-L-Glu)(n) <=> Glycine + Reduced electron-transferring flavoprotein + (6R)-5,10-methylenetetrahydrofolyl-(gamma-L-Glu)(n) (rxn49305)
- H+ + Glutaryl-CoA + oxidized [electron-transfer flavoprotein] <=> Glutaconyl-1-CoA + Reduced electron-transferring flavoprotein (rxn49360)
- H+ + Benzylsuccinyl-CoA + oxidized [electron-transfer flavoprotein] <=> E-Phenylitaconyl-CoA + Reduced electron-transferring flavoprotein (rxn49375)
- H+ + Butyryl-CoA + oxidized [electron-transfer flavoprotein] <=> Crotonyl-CoA + Reduced electron-transferring flavoprotein (rxn49588)
- H+ + Propionyl-CoA + oxidized [electron-transfer flavoprotein] <=> Acrylyl-CoA + Reduced electron-transferring flavoprotein (rxn49994)
- H+ + Cyclohexane-1-carboxyl-CoA + oxidized [electron-transfer flavoprotein] <=> Cyclohex-1-ene-1-carboxyl-CoA + Reduced electron-transferring flavoprotein (rxn50908)
- H+ + Palmitoyl-CoA + oxidized [electron-transfer flavoprotein] <=> (2E)-Hexadecenoyl-CoA + Reduced electron-transferring flavoprotein (rxn51734)
- H+ + Pentanoyl-CoA + oxidized [electron-transfer flavoprotein] <=> Pent-2-enoyl-CoA + Reduced electron-transferring flavoprotein (rxn51735)
- H+ + Hexanoyl-CoA + oxidized [electron-transfer flavoprotein] <=> (2E)-Hexenoyl-CoA + Reduced electron-transferring flavoprotein (rxn51737)
- H+ + 2-Methylbutyryl-CoA + oxidized [electron-transfer flavoprotein] <=> Tiglyl-CoA + Reduced electron-transferring flavoprotein (rxn51792)
- H+ + Isobutyryl-CoA + oxidized [electron-transfer flavoprotein] <=> Methacrylyl-CoA + Reduced electron-transferring flavoprotein (rxn51865)
- H+ + a 2,3-saturated acyl-CoA + oxidized [electron-transfer flavoprotein] <=> Reduced electron-transferring flavoprotein + a (2E)-enoyl-CoA (rxn51966)
- H+ + (2S)-Methylsuccinyl-CoA + oxidized [electron-transfer flavoprotein] <=> Mesaconyl-CoA + Reduced electron-transferring flavoprotein (rxn52007)
- H+ + Behenoyl-CoA + oxidized [electron-transfer flavoprotein] <=> Reduced electron-transferring flavoprotein + (2E)-docosenoyl-CoA (rxn52425)
- H+ + Lignoceroyl-CoA + oxidized [electron-transfer flavoprotein] <=> Reduced electron-transferring flavoprotein + (2E)-lignocerenoyl-CoA (rxn52426)
- H+ + Icosanoyl-CoA + oxidized [electron-transfer flavoprotein] <=> Reduced electron-transferring flavoprotein + (2E)-arachidoenoyl-CoA (rxn52427)
- H+ + strcoa + oxidized [electron-transfer flavoprotein] <=> Reduced electron-transferring flavoprotein + (2E)-Octadecenoyl-CoA (rxn52428)
- H+ + Lauroyl-CoA + oxidized [electron-transfer flavoprotein] <=> (2E)-Dodecenoyl-CoA + Reduced electron-transferring flavoprotein (rxn52438)
- H+ + Oleoyl-CoA + oxidized [electron-transfer flavoprotein] <=> Reduced electron-transferring flavoprotein + (2E,9Z)-octadecenoyl-CoA (rxn52439)
- H+ + 16:1-delta9-CoA + oxidized [electron-transfer flavoprotein] <=> Reduced electron-transferring flavoprotein + (2E,9Z)-hexadecenoyl-CoA (rxn52440)
- H+ + Myristoyl-CoA + oxidized [electron-transfer flavoprotein] <=> (2E)-Tetradecenoyl-CoA + Reduced electron-transferring flavoprotein (rxn52443)
- H+ + (7Z)-hexadec-7-enoyl-CoA + oxidized [electron-transfer flavoprotein] <=> Reduced electron-transferring flavoprotein + (2E,7Z)-hexadecenoyl-CoA (rxn52466)
- H+ + (5Z)-tetradec-5-enoyl-CoA + oxidized [electron-transfer flavoprotein] <=> Reduced electron-transferring flavoprotein + 2-trans,5-cis-tetradecadienoyl-CoA (rxn52467)
- H+ + Decanoyl-CoA + oxidized [electron-transfer flavoprotein] <=> (2E)-Decenoyl-CoA + Reduced electron-transferring flavoprotein (rxn52567)
- H+ + Octanoyl-CoA + oxidized [electron-transfer flavoprotein] <=> (2E)-Octenoyl-CoA + Reduced electron-transferring flavoprotein (rxn52568)
- H+ + (4Z,7Z,10Z,13Z,16Z,19Z)-Docosahexaenoyl-CoA + oxidized [electron-transfer flavoprotein] <=> Reduced electron-transferring flavoprotein + (2E,4Z,7Z,10Z,13Z,16Z,19Z)-docosaheptaenoyl-CoA (rxn52569)
- H+ + Linoleoyl-CoA + oxidized [electron-transfer flavoprotein] <=> Reduced electron-transferring flavoprotein + (2E,9Z,12Z)-octadecatrienoyl-CoA (rxn52570)
- H+ + (9E)-octadec-9-enoyl-CoA + oxidized [electron-transfer flavoprotein] <=> Reduced electron-transferring flavoprotein + (2E,9E)-octadecadienoyl-CoA (rxn52571)
- H+ + heptadecanoyl-CoA + oxidized [electron-transfer flavoprotein] <=> Reduced electron-transferring flavoprotein + trans-2-heptadecenoyl-CoA (rxn52572)
- H+ + undecanoyl-CoA + oxidized [electron-transfer flavoprotein] <=> Reduced electron-transferring flavoprotein + (3E)-undec-2-enoyl-CoA (rxn52573)
- H+ + pentadecanoyl-CoA + oxidized [electron-transfer flavoprotein] <=> Reduced electron-transferring flavoprotein + (2E)-pentadecenoyl-CoA (rxn52574)
- H+ + Nonanoyl-CoA + oxidized [electron-transfer flavoprotein] <=> Reduced electron-transferring flavoprotein + 2-trans-nonenoyl-CoA (rxn52575)
- H+ + cerotoyl-CoA + oxidized [electron-transfer flavoprotein] <=> Reduced electron-transferring flavoprotein + (2E)-cerotenoyl-CoA (rxn52577)
- H+ + tricosanoyl-CoA + oxidized [electron-transfer flavoprotein] <=> Reduced electron-transferring flavoprotein + (2E)-tricosenoyl-CoA (rxn52578)
- H+ + 2-methylhexanoyl-CoA + oxidized [electron-transfer flavoprotein] <=> Reduced electron-transferring flavoprotein + 2-methylhexenoyl-CoA (rxn52587)
- H+ + (5E)-tetradecenoyl-CoA + oxidized [electron-transfer flavoprotein] <=> Reduced electron-transferring flavoprotein + (2E,5E)-tetradecadienoyl-CoA (rxn52841)
- H+ + gamma-butyrobetainyl-CoA + oxidized [electron-transfer flavoprotein] <=> Reduced electron-transferring flavoprotein + crotonobetainyl-CoA (rxn53177)
- H+ + 3-S-methylthiopropionyl-CoA + oxidized [electron-transfer flavoprotein] <=> Reduced electron-transferring flavoprotein + methylthioacryloyl-CoA (rxn53337)
- H+ + Dimethylglycine + oxidized [electron-transfer flavoprotein] + (6S)-5,6,7,8-tetrahydrofolyl-(gamma-L-Glu)(n) <=> Sarcosine + Reduced electron-transferring flavoprotein + (6R)-5,10-methylenetetrahydrofolyl-(gamma-L-Glu)(n) (rxn53372)
- H+ + 2 oxidized [electron-transfer flavoprotein] + L-prolyl-[peptidyl-carrier protein] <=> 2 Reduced electron-transferring flavoprotein + (1H-pyrrole-2-carbonyl)-[peptidyl-carrier protein] (rxn53834)
- H+ + Phloretate + oxidized [electron-transfer flavoprotein] <=> 4-Coumarate + Reduced electron-transferring flavoprotein (rxn54774)
- H+ + Phenylpropanoate + oxidized [electron-transfer flavoprotein] <=> (E)-Cinnamate + Reduced electron-transferring flavoprotein (rxn54775)
- H+ + indole-3-propionate + oxidized [electron-transfer flavoprotein] <=> Reduced electron-transferring flavoprotein + 3-(3-indolyl)acrylic acid (rxn54800)
- H+ + (2R)-2-methylbutanoyl-CoA + oxidized [electron-transfer flavoprotein] <=> Reduced electron-transferring flavoprotein + ethylacryloyl-CoA (rxn55832)
- H+ + valproyl-CoA + oxidized [electron-transfer flavoprotein] <=> Reduced electron-transferring flavoprotein + (2E)-2-propylpent-2-enoyl-CoA (rxn55844)
Consumed in:
- Q + Reduced electron-transferring flavoprotein <=> QH2 + Electron-transferring flavoprotein (rxn06692, EC 1.5.5.1)
- 2 ATP + 2 Cob(II)yrinate diamide + Reduced electron-transferring flavoprotein <=> 3 H+ + 2 Triphosphate + 2 Adenosyl cobyrinate diamide + oxidized [electron-transfer flavoprotein] (rxn48688)
- 2 ATP + Reduced electron-transferring flavoprotein + 2 Cbi(II) <=> 3 H+ + 2 Triphosphate + 2 Adenosyl cobinamide + oxidized [electron-transfer flavoprotein] (rxn48927)
- Reduced electron-transferring flavoprotein + a ubiquinone <=> H+ + oxidized [electron-transfer flavoprotein] + a ubiquinol (rxn49592)
- 2 ATP + 2 Vitamin B12r + Reduced electron-transferring flavoprotein <=> 3 H+ + 2 Triphosphate + 2 adenosylcob(III)alamin + oxidized [electron-transfer flavoprotein] (rxn49836)
- Reduced electron-transferring flavoprotein + 2 cob(II)alamin-[corrinoid adenosyltransferase] <=> 3 H+ + oxidized [electron-transfer flavoprotein] + 2 cob(I)alamin-[corrinoid adenosyltransferase] (rxn54160)
- Reduced electron-transferring flavoprotein + 2 cob(II)yrinate a,c diamide-[corrinoid adenosyltransferase] <=> 3 H+ + oxidized [electron-transfer flavoprotein] + 2 cob(I)yrinate a,c diamide-[corrinoid adenosyltransferase] (rxn54163)
- Reduced electron-transferring flavoprotein + 2 cob(II)inamide-[corrinoid adenosyltransferase] <=> 3 H+ + oxidized [electron-transfer flavoprotein] + 2 cob(I)inamide-[corrinoid adenosyltransferase] (rxn54341)
- 2 H2O + 2 ATP + Reduced electron-transferring flavoprotein + 2 Cbi(II) <=> 2 Phosphate + 2 PPi + 3 H+ + 2 Adenosyl cobinamide + oxidized [electron-transfer flavoprotein] (rxn56176)
- 2 H2O + 2 ATP + 2 Vitamin B12r + Reduced electron-transferring flavoprotein <=> 2 Phosphate + 2 PPi + 3 H+ + 2 adenosylcob(III)alamin + oxidized [electron-transfer flavoprotein] (rxn56177)